EC 1.14.99.64: zeaxanthin 4-ketolase

Reaction catalysed:
- all-trans-zeaxanthin + 2 AH2 + 2 O2 = all-trans-adonixanthin + 2 A + 3 H2O
- all-trans-adonixanthin + 2 AH2 + 2 O2 = all-trans-(3S,3'S)-astaxanthin + 2 A + 3 H2O
Comments:
- The enzyme has a similar activity to that of EC 1.14.99.63, but unlike that enzyme is able to also act on zeaxanthin.
Class: Oxidoreductases (EC 1.-.-.-) > Acting on paired donors, with incorporation or reduction of molecular oxygen. The oxygen incorporated need not be derived from O2 (EC 1.14.-.-) > Miscellaneous (EC 1.14.99.-)
Rhea reactions: all-trans-zeaxanthin + 2 AH2 + 2 O2 = all-trans-adonixanthin + 2 A + 3 H2O (RHEA:56768); all-trans-adonixanthin + 2 AH2 + 2 O2 = all-trans-(3S,3'S)-astaxanthin + 2 A + 3 H2O (RHEA:56772)
Pathways recorded on its proteins:
- Carotenoid biosynthesis; astaxanthin biosynthesis (1)

Swiss-Prot proteins (1 in 1 organisms):
- Chlamydomonas reinhardtii (Chlamydomonas smithii): BKT (Q4VKB4)
